MNXR109317: 6-oxohexanoate:NADP+ oxidoreductase

Reaction: 2 H(+) + hexanedioate + NADPH = NADP(+) + 6-oxohexanoate + H2O
Mass and charge balanced.
EC numbers: 1.2.1.4 (aldehyde dehydrogenase (NADP(+))); 1.2.1.63 (6-oxohexanoate dehydrogenase)

The same reaction in each source database:
- KEGG R05099 (6-oxohexanoate:NADP+ oxidoreductase): Adipate semialdehyde + NADP+ + H2O <=> Adipate + NADPH + H+
- MetaCyc 6-OXOHEXANOATE-OXIDATION-RXN: 6-oxohexanoate + H2O + NADP+ => 2 H+ + adipate + NADPH
- Rhea 13397: 6-oxohexanoate + NADP(+) + H2O = hexanedioate + NADPH + 2 H(+)
- ModelSEED rxn03455 (6-oxohexanoate:NADP oxidoreductase; 6-Oxohexanoate:NADP oxidoreductase; 6-oxohexanoate dehydrogenase; 6-oxohexanoate:NADP+ oxidoreductase; R05099): H2O + NADP + 6-Oxohexanoate = NADPH + 2 H+ + Adipate
